Candidate Homo sapiens genes, from OCR of the figure and alias matching: FIG4, TNF, MPO

Caption: Schematic diagram illustrating the proposed signaling pathway.
Paper: N-acetylcysteine attenuates tumor necrosis factor-alpha levels in autoimmune inner ear disease patients. Shresh Pathak, et al. Immunol Res. ;63(0):236-245. PMC4651738, F8
Pathway figure: Schematic diagram illustrating the proposed signaling pathway
